Butanoate metabolism in Cricetulus griseus
Subsystem of iCHOv1_DG44, a genome-scale metabolic model of Cricetulus griseus. It holds 2 reactions and 10 genes.
The model file names no subsystems; reactions are grouped by the subsystem or pathway that their identifiers have in BiGG, VMH, KEGG or MetaCyc, so a group may be only a fragment of its pathway.

- CO2 + H2O ⇌ H+ + Bicarbonate in the cytosol. HCO3 equilibration reaction (EC 4.2.1.1), encoded by Ca2 or Ca3 or Ca1 or Ca13 or Ca4 or Ca7 or Ca12.
- Butanoyl-CoA + FAD → Crotonoyl-CoA + FADH2 in the mitochondria. Acyl-CoA dehydrogenase (butanoyl-CoA), mitochondrial (EC 1.3.99.3, 1.3.8.1, 1.3.99.-, 1.3.3.6, 1.3.8.7), encoded by Acads or Acadm or Acadsb.

Genes: Ca2, Ca3, Ca1, Ca13, Ca4, Ca7, Ca12, Acads, Acadm, Acadsb